Automatic matches of the figure's words to Homo sapiens gene names (unchecked): TBX3, FGF10, FGFR1, LEF1

Caption: Genetic pathway integrating FGF, Wnt and Tbx3 in epithelial–mesenchymal interactions regulating mammary gland initiation. Fgf signalling through FgfR1, blocked by SU5402, maintains Tbx3 expression and leads to expression of Pyst1 and Lef1. Fgf10 signalling is also required for mammary gland development as shown in knock-out mice. Wnt signalling, blocked by CK1-7, also maintains Tbx3 expression. Tbx3 null mutants do not form mammary buds and expression of Wnt10b and Lef1 is absent (), suggesting that Tbx3 controls their expression. Fgf8, Fgf9, Fgf4, Fgf17 are expressed in ectoderm or mammary knob epithelium. Pyst1 expression depends on signalling through FgfR1.
Paper: Interactions between FGF and Wnt signals and Tbx3 gene expression in mammary gland initiation in mouse embryos. Maxwell C Eblaghie, et al. J Anat. 2004 Jul;205(1):1-13. PMC1571327, F6
Pathway figure: FGF, Wnt and Tbx3 in epithelial–mesenchymal interactions regulating mammary gland initiation
